Subunit: CXCR4
Organism: Homo sapiens

Complexes listed under this subunit:
ADRB1-CXCR4 complex: ADRB1, CXCR4 [CORUM; PMID 25775528]
ADRA1A-CXCR4 complex: ADRA1A, CXCR4 [CORUM; PMID 25775528]
CXCR4 x2 [PDB; PDB:8u4t, PDB:3oe9, PDB:3odu, PDB:3oe8, PDB:8yu7]
CXCL12 x2, CXCR4 x2 [PDB; PDB:2n55, PDB:2k03, PDB:2k05, PDB:2k04]